Reactive Oxygen Species
Xenopus laevis, Comparative Toxicogenomics Database, MeSH D017382

Effects on cell and tissue processes:
- [Atrazine affects reactive oxygen species metabolic process] which results in increased abundance of Reactive Oxygen Species, in Embryo, Nonmammalian, Intestines (PMID 38369735)
